Ortholog: linear gramicidin synthase LgrA
KEGG ortholog K28600
Symbol: lgrA
